Tenascin-R (gene TNR, UniProt Q92752, HMDBP01975, locus 1q24); also called Janusin, Restrictin, TN-R

Organism: Homo sapiens
Location: Secreted; extracellular space; extracellular matrix
General function: Involved in receptor binding
Specific function: Neural extracellular matrix (ECM) protein involved in interactions with different cells and matrix components. These interactions can influence cellular behavior by either evoking a stable adhesion and differentiation, or repulsion and inhibition of neurite growth. Binding to cell surface gangliosides inhibits RGD-dependent integrin-mediated cell adhesion and results in an inhibition of PTK2 (FAK) phosphorylation and cell detachment. Binding to membrane surface sulfatides results in a oligodendrocyte adhesion and differentiation. Interaction with CNTN1 induces a repulsion of neurons and an inhibition of neurite outgrowth. Interacts with SCN2B may play a crucial role in clustering and regulation of activity of sodium channels at nodes of Ranvier. TNR-linked chondroitin sulfate glycosaminoglycans are involved in the interaction with FN1 and mediate inhibition of cell adhesion and neurite outgrowth. The highly regulated addition of sulfated carbohydrate structure may modulate the adhesive properties of TNR over the course of development and during synapse maintenance
Domains: fn3 (PF00041), Fibrinogen_C (PF00147), EGF_2 (PF07974)

Associated metabolites
Calcium; Sodium

Gene Ontology
Function: receptor binding; binding; protein binding
Process: regulation of cellular process; regulation of biological process; biological regulation; signal transduction

References
PMID 16710414, PMID 19838169, PMID 8626505